RHEA:43128: tRNA (guanine(10)-N(2))-methyltransferase

Enzyme classification: EC 2.1.1.214, tRNA (guanine(10)-N(2))-methyltransferase
Equation: guanosine(10) in tRNA + S-adenosyl-L-methionine = N(2)-methylguanosine(10) in tRNA + S-adenosyl-L-homocysteine + H(+)
Participants:
- guanosine(10) in tRNA: GENERIC:10355; reactive part GMP residue (CHEBI:74269, position 10)
- S-adenosyl-L-methionine [S-adenosyl-L-methionine zwitterion]: CHEBI:59789; formula C15H23N6O5S, charge 1; SMILES C[S+](CC[C@H]([NH3+])C(=O)[O-])C[C@H]1O[C@@H](n2cnc3c(N)ncnc32)[C@H](O)[C@@H]1O
- N(2)-methylguanosine(10) in tRNA: GENERIC:10357; reactive part N(2)-methylguanosine 5'-monophosphate residue (CHEBI:74481, position 10)
- S-adenosyl-L-homocysteine [S-adenosyl-L-homocysteine zwitterion]: CHEBI:57856; formula C14H20N6O5S, charge 0; SMILES Nc1ncnc2c1ncn2[C@@H]1O[C@H](CSCC[C@H]([NH3+])C(=O)[O-])[C@@H](O)[C@H]1O
- H(+) [hydron]: CHEBI:15378; formula H, charge 1; SMILES [H+]
Reaction SMILES (left to right): *O[C@H]1[C@@H](O)[C@H](N2C=NC3=C2N=C(N)NC3=O)O[C@@H]1COP(*)(=O)[O-].C[S+](CC[C@H]([NH3+])C(=O)[O-])C[C@H]1O[C@@H](N2C=NC3=C2N=CN=C3N)[C@H](O)[C@@H]1O>>*O[C@H]1[C@@H](O)[C@H](N2C=NC3=C2N=C(NC)NC3=O)O[C@@H]1COP(*)(=O)[O-].NC1=NC=NC2=C1N=CN2[C@@H]1O[C@H](CSCC[C@H]([NH3+])C(=O)[O-])[C@@H](O)[C@H]1O.[H+]
Status: approved, chemically balanced.
Gene Ontology function: GO:0160102 tRNA (guanine(10)-N2)-methyltransferase activity
Cross-references: MetaCyc RXN-12369
Comment: RHEA:43128 part of RHEA:43124

Enzymes curated in Swiss-Prot (10 proteins, 10 organisms):
- Homo sapiens (Human): TRMT11, tRNA (guanine(10)-N(2))-methyltransferase TRMT11 (Q7Z4G4; physiological direction left-to-right; experimental; PMID:37283053)
- Saccharomyces cerevisiae (strain ATCC 204508 / S288c) (Baker's yeast): TRM11, tRNA (guanine(10)-N(2))-methyltransferase (Q12463; physiological direction left-to-right; experimental; PMID:15899842)
- Bos taurus (Bovine): TRMT11, tRNA (guanine(10)-N(2))-methyltransferase TRMT11 (Q05B63; physiological direction left-to-right; by similarity)
- Dictyostelium discoideum (Social amoeba): trmt11, tRNA (guanine(10)-N(2))-methyltransferase TRMT11 (Q54QA6; physiological direction left-to-right; by similarity)
- Gallus gallus (Chicken): TRMT11, tRNA (guanine(10)-N(2))-methyltransferase TRMT11 (Q6YJI5; physiological direction left-to-right; by similarity)
- Mus musculus (Mouse): Trmt11, tRNA (guanine(10)-N(2))-methyltransferase TRMT11 (Q9CWH5; physiological direction left-to-right; by similarity)
- Pongo abelii (Sumatran orangutan) (Pongo pygmaeus abelii): TRMT11, tRNA (guanine(10)-N(2))-methyltransferase TRMT11 (Q5R962; physiological direction left-to-right; by similarity)
- Rattus norvegicus (Rat): Trmt11, tRNA (guanine(10)-N(2))-methyltransferase TRMT11 (Q7TNK6; physiological direction left-to-right; by similarity)
- Schizosaccharomyces pombe (strain 972 / ATCC 24843) (Fission yeast): trm11, tRNA (guanine(10)-N(2))-methyltransferase (O94636)
- Xenopus laevis (African clawed frog): trmt11.L, tRNA (guanine(10)-N(2))-methyltransferase TRMT11 (Q6NS23; physiological direction left-to-right; by similarity)

Literature: PMID:15899842, PMID:15210688, PMID:37283053
